PdhR regulon
Edwardsiella tarda EIB202, RegPrecise 3

Biological process: Pyruvate metabolism
Effector: Pyruvate
Regulator family: GntR/Others
Regulator locus tag: ETAE_0658
Regulog: PdhR - Enterobacteriales
Regulator type: Transcription factor
Regulation mode: repressor
Size: 6 genes in 3 operons
Method: comparative genomics reconstruction; positions are relative to the first gene's start codon

Regulated operons:
Operon yfiD
  Site: AACATTGGTTTTACCAAATGG at -89 (score 5.9)
  yfiD (ETAE_2732): stress-induced alternate pyruvate formate-lyase subunit
Operon ndh
  Site: AATTTTGGTATGACCAAATTA at -150 (score 6.4)
  ndh (ETAE_2070): NADH dehydrogenase
Operon pdhR-aceE-aceF-lpdA
  Site: GAAATTGGTAATACCAATTTA at -74 (score 6.5)
  pdhR (ETAE_0658): Transcriptional repressor for pyruvate dehydrogenase complex, GntR family
  aceE (ETAE_0659): Pyruvate dehydrogenase E1 component (EC 1.2.4.1)
  aceF (ETAE_0660): Dihydrolipoamide acetyltransferase component of pyruvate dehydrogenase complex (EC 2.3.1.12)
  lpdA (ETAE_0662): Dihydrolipoamide dehydrogenase of pyruvate dehydrogenase complex (EC 1.8.1.4) @ Dihydrolipoamide dehydrogenase (EC 1.8.1.4)
